Organism: Chlamydia trachomatis serovar L2b (strain UCH-1/proctitis)

Sub-pathway: succinate from succinyl-CoA (ligase route)
Step 1 of 1: Succinate--CoA ligase [ADP-forming] subunit beta, gene sucC (CTLon_0193), UniProt B0BAS9, EC 6.2.1.5
  succinyl-CoA + ADP + phosphate => succinate + ATP + CoA [RHEA:17661]
  succinyl-CoA + GDP + phosphate => GTP + succinate + CoA [RHEA:22120]
  Cofactors: Mg(2+)
  Evidence for the pathway: by sequence model

Pathway: tricarboxylic acid cycle (carbohydrate metabolism) in Chlamydia trachomatis serovar L2b (strain UCH-1/proctitis).
